# CDH1 (cadherin 1)

Organism: Homo sapiens
Source: PhosphoSitePlus regulatory sites

Modified sites with a known effect (11):
- Y753 phosphorylation: DDTRDNVyYYDEEGG | process: endocytosis, induced | PMID 29311227
- Y754 phosphorylation: DTRDNVYyYDEEGGG | function: molecular association, regulation | process: endocytosis, induced | protein binding: CBLL1 (induced) | PMID 22252131; 29311227
- Y755 phosphorylation: TRDNVYYyDEEGGGE | process: endocytosis, induced | PMID 29311227
- T790 phosphorylation: TRNDVAPtLMSVPRY | function: molecular association, regulation; activity, inhibited | protein binding: CTNNB1 (disrupted); CBLL1 (disrupted) | note: impairs homophilic interaction at cell-cell contacts | PMID 27203386
- Y797 phosphorylation: TLMSVPRyLPRPANP | function: protein degradation; ubiquitination | process: carcinogenesis, induced | note: induces EMT phenotype | PMID 31286874
- S838 phosphorylation: LVFDYEGsGSEAASL | domain CADH_Y-type_LIR | function: molecular association, regulation | protein binding: CTNNB1 (induced) | PMID 30401720
- S840 phosphorylation: FDYEGSGsEAASLSS | domain CADH_Y-type_LIR | function: protein stabilization; molecular association, regulation | process: carcinogenesis, altered; cell motility, inhibited | protein binding: CTNNB1 (induced) | PMID 30401720; 35115926
- S844 phosphorylation: GSGSEAAsLSSLNSS | domain CADH_Y-type_LIR | function: protein stabilization; molecular association, regulation; intracellular localization | process: carcinogenesis, altered; cell motility, inhibited; cell adhesion, altered | protein binding: CTNNB1 (disrupted) | PMID 17353278; 35115926
- S847 phosphorylation: SEAASLSsLNSSESD | domain CADH_Y-type_LIR | function: protein stabilization | process: carcinogenesis, altered; cell motility, inhibited | PMID 35115926
- K870 acetylation: NEWGNRFkKLADMYG | function: activity, induced; molecular association, regulation; intracellular localization | process: carcinogenesis, induced; cell motility, induced; cell growth, induced; transcription, induced | protein binding: CTNNB1 (disrupted) | note: induces CTNNB1 activity | PMID 30401720
- K871 acetylation: EWGNRFKkLADMYGG | function: activity, induced; molecular association, regulation; intracellular localization | process: carcinogenesis, induced; cell motility, induced; cell growth, induced; transcription, induced | protein binding: CTNNB1 (disrupted) | note: induces CTNNB1 activity | PMID 30401720

Protein type: Cell adhesion; Membrane protein, integral; Motility/polarity/chemotaxis; UBIQUITIN LIGASE; Ubiquitin ligase
UniProt: P12830
